IL12A-IL12B-IL12RB1 complex

Organism: Homo sapiens

Subunits
Interleukin-12 subunit alpha (IL12A, UniProt P29459). Cytokine that can act as a growth factor for activated T and NK cells, enhance the lytic activity of NK/lymphokine-activated Killer cells, and stimulate the production of IFN-gamma by resting PBMC.
Interleukin-12 subunit beta (IL12B, UniProt P29460). Cytokine that can act as a growth factor for activated T and NK cells, enhance the lytic activity of NK/lymphokine-activated killer cells, and stimulate the production of IFN-gamma by resting PBMC.
Interleukin-12 receptor subunit beta-1 (IL12RB1, UniProt P42701). Functions as an interleukin receptor which binds interleukin-12 with low affinity and is involved in IL12 transduction. Associated with IL12RB2 it forms a functional, high affinity receptor for IL12. Associates also with IL23R to form the interleukin-23 receptor which functions in IL23 signal transduction probably through activation of the Jak-Stat signaling cascade.